Reaction: acetyl-CoA + hydrazine = acetohydrazide + CoA
Mass and charge balanced.
Compounds:
- acetyl-CoA (MNXM1104266; chebi:57288), C23H34N7O17P3S, charge -4, SMILES CC(=O)SCCNC(=O)CCNC(=O)[C@H](O)C(C)(C)COP(=O)([O-])OP(=O)([O-])OC[C@H]1O[C@@H](N2C=NC3=C2N=CN=C3N)[C@H](O)[C@@H]1OP(=O)([O-])[O-]
- hydrazine (MNXM728383; chebi:15571), H4N2, charge 0, SMILES [H]N([H])N([H])[H]
- acetohydrazide (MNXM6153; chebi:2422), C2H6N2O, charge 0, SMILES CC(=O)NN
- CoA (MNXM727276; chebi:57287), C21H32N7O16P3S, charge -4, SMILES CC(C)(COP(=O)([O-])OP(=O)([O-])OC[C@H]1O[C@@H](N2C=NC3=C2N=CN=C3N)[C@H](O)[C@@H]1OP(=O)([O-])[O-])[C@@H](O)C(=O)NCCC(=O)NCCS

The same reaction in each source database:
- KEGG: Acetyl-CoA + Hydrazine <=> CoA + Acetylhydrazine

Names: acetyl-CoA:hydrazine N-acetyltransferase; arylamine N-acetyltransferase
EC numbers: 2.3.1.5 (arylamine N-acetyltransferase)
Source identifiers: KEGG R11902
MetaNetX MNXR163530
